# Glycine regulon

Organism: Rhodobacterales bacterium HTCC2654
Source: RegPrecise 3
Regulator type: RNA regulatory element
Size: 5 genes in 1 operons
Method: comparative genomics reconstruction; positions are relative to the first gene's start codon

Regulated operons:
Operon gcvT-gcvH-RB2654_18573-RB2654_18568-gcvP
  Element: CCGCATCCACGTTGG... at -240 (score 39.1); ACGACAGCACTCTGG... at -144 (score 44)
  gcvT (RB2654_18583): Aminomethyltransferase (glycine cleavage system T protein) (EC 2.1.2.10)
  gcvH (RB2654_18578): Glycine cleavage system H protein
  RB2654_18573: Uncharacterized conserved protein
  RB2654_18568: Lactoylglutathione lyase and related lyases
  gcvP (RB2654_18563): Glycine dehydrogenase [decarboxylating] (glycine cleavage system P protein) (EC 1.4.4.2)

Biological process: Glycine metabolism
Effector: Glycine
Regulator family: RF00504
Regulog: Glycine - Rhodobacterales
